TRPC4
Organism: Homo sapiens

Complexes listed under this subunit:
- TRPC3-TRPC4 channel complex, redox-sensitive: TRPC3, TRPC4 [CORUM, Compleat; PMID 16537542]
- Short transient receptor potential channel complex, TRPC4 variant: TRPC4 x4 [ComplexPortal, PDB; PMID 38273937, 14755292, 22157757, 32004513; PDB:8wpn]